AMH Regulation by Steroids in the Mammalian Testis: Underlying Mechanisms and Clinical Implications
AMH Regulation by Steroids in the Mammalian Testis: Underlying Mechanisms and Clinical Implications. Nadia Y. Edelsztein, et al. Front Endocrinol (Lausanne). 2022;13:906381. PMC9195137, F3

Classical (genomic) and non-classical (non-genomic) androgen signaling in Sertoli cells. In cells not exposed to androgens, the androgen receptor (AR) is bound to heat-shock proteins (HSP) in the cytoplasm. Testosterone and other androgens are steroids that easily cross the cell membrane and bind to the AR, that is released from HSP. The ligand-bound AR can either translocate to the nucleus and interact with androgen response elements (ARE) or with other transcription factors (TF), thus activating the classical/genomic pathway, or migrate to the inner side of the cell membrane and interact with Src, thus activating the non-classical/non-genomic pathway. CREB, cAMP response element binding protein; EGFR, Epidermal growth factor receptor; ERK, Extracellular signal-regulated kinase; MEK, Mitogen-activated protein kinase; Src, Steroid receptor coactivator. Reproduced with permission from Edelsztein and Rey () © 2019 The Authors.

Automatic matches of the figure's words to Homo sapiens gene names (unchecked): AR, TF, SRC, EGFR
